NAALAD2
Type: protein
Organism: Homo sapiens
Identifier: Q9Y3Q0
Protein name: N-acetylated-alpha-linked acidic dipeptidase 2

Targets:
NAALAD2 up-regulates the quantity of L-glutamate(1-) (small molecule) by chemical modification. PMID 10085079
NAALAD2 up-regulates the quantity of N-acetyl-L-aspartate(2-) (small molecule) by chemical modification. PMID 10085079
NAALAD2 down-regulates the quantity of Ac-Asp-Glu(3-) (small molecule) by chemical modification. PMID 10085079